Reaction: Levopimaradiene <-> Levopimarinol (SABIO-RK)
Pathways: Biosynthesis of secondary metabolites; Diterpenoid biosynthesis
KEGG Reaction: R06352